Operon: micC
Organism: Escherichia coli K-12 MG1655
Source: RegulonDB 14.5
Location: 1437121-1437231, forward strand
Promoter sequences: the transcription start is the capital letter

Genes in order:
1. micC (b4427): small regulatory RNA MicC

Transcription units:
- micC, from promoter micCp (sigma70), start 0 from micC, sequence aagataatacatacaaaataaaaattatacttttaatttgctatacgttattctgcgcggGttatatgcctttattgtcac. Strong evidence, PMID 15466019, 29211019.
